Left side:
- (E)-non-2-enal: CHEBI:142592; formula C9H16O, charge 0; SMILES CCCCCC/C=C/C=O
- NADP(+) [NADP(3−)]: CHEBI:58349; formula C21H25N7O17P3, charge -3; SMILES NC(=O)c1ccc[n+]([C@@H]2O[C@H](COP(=O)([O-])OP(=O)([O-])OC[C@H]3O[C@@H](n4cnc5c(N)ncnc54)[C@H](OP(=O)([O-])[O-])[C@@H]3O)[C@@H](O)[C@H]2O)c1
- H2O [water]: CHEBI:15377; formula H2O, charge 0; SMILES O
Right side:
- (E)-non-2-enoate: CHEBI:143908; formula C9H15O2, charge -1; SMILES CCCCCC/C=C/C(=O)[O-]
- NADPH [NADPH(4−)]: CHEBI:57783; formula C21H26N7O17P3, charge -4; SMILES NC(=O)C1=CN([C@@H]2O[C@H](COP(=O)([O-])OP(=O)([O-])OC[C@H]3O[C@@H](n4cnc5c(N)ncnc54)[C@H](OP(=O)([O-])[O-])[C@@H]3O)[C@@H](O)[C@H]2O)C=CC1
- 2 x H(+) [hydron]: CHEBI:15378; formula H, charge 1; SMILES [H+]
Reaction SMILES (left to right): [H]C(=O)/C=C/CCCCCC.NC(=O)C1=CC=C[N+]([C@@H]2O[C@H](COP(=O)([O-])OP(=O)([O-])OC[C@H]3O[C@@H](N4C=NC5=C4N=CN=C5N)[C@H](OP(=O)([O-])[O-])[C@@H]3O)[C@@H](O)[C@H]2O)=C1.[H]O[H]>>CCCCCC/C=C/C(=O)[O-].NC(=O)C1=CN([C@@H]2O[C@H](COP(=O)([O-])OP(=O)([O-])OC[C@H]3O[C@@H](N4C=NC5=C4N=CN=C5N)[C@H](OP(=O)([O-])[O-])[C@@H]3O)[C@@H](O)[C@H]2O)C=CC1.[H+].[H+]
Status: approved, chemically balanced.

Enzymes curated in Swiss-Prot (10 proteins, 6 organisms):
- Artemisia annua (Sweet wormwood): ALDH1, Aldehyde dehydrogenase 1 (C5I9X1; physiological direction left-to-right; experimental)
- Homo sapiens (Human): ALDH3A1, Aldehyde dehydrogenase 3A1 (P30838; physiological direction left-to-right; experimental; PMID:12943535); ALDH3B1, Aldehyde dehydrogenase family 3 member B1 (P43353; physiological direction left-to-right; experimental; PMID:17382292)
- Bos taurus (Bovine): ALDH3A1, Aldehyde dehydrogenase 3A1 (P30907; physiological direction left-to-right; by similarity); ALDH3B1, Aldehyde dehydrogenase family 3 member B1 (Q1JPA0; physiological direction left-to-right; by similarity)
- Canis lupus familiaris (Dog) (Canis familiaris): ALDH3A1, Aldehyde dehydrogenase 3A1 (A3RF36; physiological direction left-to-right; by similarity)
- Mus musculus (Mouse): Aldh3a1, Aldehyde dehydrogenase 3A1 (P47739; physiological direction left-to-right; by similarity); Aldh3b1, Aldehyde dehydrogenase family 3 member B1 (Q80VQ0; physiological direction left-to-right; by similarity)
- Rattus norvegicus (Rat): Aldh3a1, Aldehyde dehydrogenase 3A1 (P11883; physiological direction left-to-right; by similarity); Aldh3b1, Aldehyde dehydrogenase family 3 member B1 (Q5XI42; physiological direction left-to-right; by similarity)

Literature: PMID:17382292

These participants make up RHEA:60692: (E)-non-2-enal + NADP(+) + H2O = (E)-non-2-enoate + NADPH + 2 H(+)
Gene Ontology function: GO:0033721 aldehyde dehydrogenase (NADP+) activity
Comment: Published in: Teoh K.H., Polichuk D.R., Reed D.W., Covello P.S. Molecular cloning of an aldehyde dehydrogenase implicated in artemisinin biosynthesis in Artemisia annua. Botany 87:635-642 (2009)
Specific form of: a medium-chain fatty aldehyde + NADP(+) + H2O = a medium-chain fatty acid + NADPH + 2 H(+) (RHEA:80815)
